ERC1 (Homo sapiens): relations recorded in Comparative Toxicogenomics Database
Pathway Commons computed the links between genes from records about chemicals. Many just mean that two genes share a chemical or a treatment in the cited papers.

ERC1 has its state changed by AQP7 [PMID 11972053, 32406909]; AQP9 [PMID 11972053, 19341753, 32406909]; AS3MT [PMID 28537708, 32406909]; CTSL [PMID 23968587, 32406909]; GSTO1 [PMID 16930657, 32406909]; PNP [PMID 12928150, 19248796, 32406909]; SLCO1B1 [PMID 16479312, 32406909].
ERC1 is affected by (-)-epigallocatechin 3-gallate [PMID 22079256]; 4,4'-sulfonyldiphenol [PMID 34186270]; 5-aza-2'-deoxycytidine [PMID 23300844]; Aflatoxin B2 alpha [PMID 30157460]; Arsenic Trioxide [PMID 20458559]; Bisphenol B [PMID 34186270]; CGP 52608 [PMID 28238834]; Delta(9)-tetrahydrocannabinol [PMID 29691375]; FR900359 [PMID 37730182]; acrolein [PMID 32699268]; aflatoxin B1 [PMID 21641981, 27153756]; alpha-pinene [PMID 32699268]; aristolochic acid A [PMID 33212167]; arsenite(3-) [PMID 32406909]; benzo[a]pyrene [PMID 20064835, 20106945, 21632981, 22316170, 26238291, 27901495 and 1 more]; benzo[a]pyrene diol epoxide I [PMID 20018196, 20382639, 26238291]; benzo[e]pyrene [PMID 30157460]; bisphenol A [PMID 31601247]; bisphenol F [PMID 31601247]; cadmium dichloride [PMID 26472689]; caffeine [PMID 35688186]; cisplatin [PMID 23300844]; dicrotophos [PMID 28302478]; entinostat [PMID 27188386]; fulvestrant [PMID 31601247].
ERC1 is affected by geraniol [PMID 27683099]; hydroquinone O-beta-D-glucopyranoside [PMID 17103032]; irinotecan [PMID 18927307]; ivermectin [PMID 32959892]; ketoconazole [PMID 36621641]; methapyrilene [PMID 30157460]; nickel atom [PMID 25583101]; ozone [PMID 32699268]; pinostrobin [PMID 37777166]; potassium chromate [PMID 22079256]; sunitinib [PMID 31533062]; testosterone enanthate [PMID 17440010]; thimerosal [PMID 27188386]; torcetrapib [PMID 23228038]; valproic acid [PMID 17292431, 19101580, 21427059, 23179753, 25979313, 27188386]; volatile organic compound [PMID 32699268].
ERC1 is in a complex with G3BP1; RORA.